Organism: Salmonella typhimurium (strain LT2 / SGSC1412 / ATCC 700720)

Member: Cytochrome c-552, gene nrfA (STM4277), UniProt Q8ZKF5, EC 1.7.2.2
  6 Fe(III)-[cytochrome c] + NH4(+) + 2 H2O = 6 Fe(II)-[cytochrome c] + nitrite + 8 H(+) [RHEA:13089]
  Cofactors: Ca(2+), heme c
  Location: Periplasm
  Evidence for the pathway: by sequence model

Pathway: nitrate reduction (assimilation) (nitrogen metabolism) in Salmonella typhimurium (strain LT2 / SGSC1412 / ATCC 700720).
